Left side:
- glycyl-L-methionine [Gly-Met zwitterion] (outside): CHEBI:74393; formula C7H14N2O3S, charge 0; SMILES CSCC[C@H](NC(=O)C[NH3+])C(=O)[O-]
- ATP [ATP(4−)]: CHEBI:30616; formula C10H12N5O13P3, charge -4; SMILES Nc1ncnc2c1ncn2[C@@H]1O[C@H](COP(=O)([O-])OP(=O)([O-])OP(=O)([O-])[O-])[C@@H](O)[C@H]1O
- H2O [water]: CHEBI:15377; formula H2O, charge 0; SMILES O
Right side:
- glycyl-L-methionine [Gly-Met zwitterion] (inside): CHEBI:74393; formula C7H14N2O3S, charge 0; SMILES CSCC[C@H](NC(=O)C[NH3+])C(=O)[O-]
- ADP [ADP(3−)]: CHEBI:456216; formula C10H12N5O10P2, charge -3; SMILES Nc1ncnc2c1ncn2[C@@H]1O[C@H](COP(=O)([O-])OP(=O)([O-])[O-])[C@@H](O)[C@H]1O
- phosphate [hydrogenphosphate]: CHEBI:43474; formula HO4P, charge -2; SMILES O=P([O-])([O-])O
- H(+) [hydron]: CHEBI:15378; formula H, charge 1; SMILES [H+]
Reaction SMILES (left to right): CSCC[C@H](NC(=O)C[NH3+])C(=O)[O-].NC1=NC=NC2=C1N=CN2[C@@H]1O[C@H](COP(=O)([O-])OP(=O)([O-])OP(=O)([O-])[O-])[C@@H](O)[C@H]1O.[H]O[H]>>CSCC[C@H](NC(=O)C[NH3+])C(=O)[O-].NC1=NC=NC2=C1N=CN2[C@@H]1O[C@H](COP(=O)([O-])OP(=O)([O-])[O-])[C@@H](O)[C@H]1O.O=P([O-])([O-])O.[H+]
Status: approved, transport across a membrane, chemically balanced.

Literature: PMID:18667554

These participants make up RHEA:37319: glycyl-L-methionine(out) + ATP + H2O = glycyl-L-methionine(in) + ADP + phosphate + H(+)
